# References for The Artificial Membrane Transport Metabolon (MTM) Family (TC 1.D.257)

Oreb, M. (2020). Construction of artificial membrane transport metabolons - an emerging strategy in metabolic engineering. FEMS Microbiol. Lett. 367:.